MNXR164251: prenyl-diphosphate:hapalindole G prenyltransferase (ambiguine A-forming)

Reaction: diphosphate + ambiguine A = dimethylallyl diphosphate + hapalindole G
Mass and charge balanced.
Compounds:
- diphosphate (MNXM11; chebi:33019), HO7P2, charge -3, SMILES [H]OP(=O)([O-])OP(=O)([O-])[O-]
- ambiguine A (MNXM818777; chebi:229592), C26H31ClN2, charge 0, SMILES [C-]#[N+][C@@H]1[C@@H]2C3=C(C(C)(C)C=C)NC4=C3C(=CC=C4)C(C)(C)[C@H]2C[C@@H](Cl)[C@]1(C)C=C
- dimethylallyl diphosphate (MNXM132; chebi:57623), C5H9O7P2, charge -3, SMILES CC(C)=CCOP(=O)([O-])OP(=O)([O-])[O-]
- hapalindole G (MNXM746512; chebi:141614), C21H23ClN2, charge 0, SMILES [C-]#[N+][C@@H]1[C@@H]2C3=CNC4=C3C(=CC=C4)C(C)(C)[C@H]2C[C@@H](Cl)[C@]1(C)C=C
EC numbers: 2.5.1.159 (hapalindole G dimethylallyltransferase); 2.5.1.M17

The same reaction in each source database:
- KEGG R13303 (prenyl-diphosphate:hapalindole G prenyltransferase (ambiguine A-forming)): Dimethylallyl diphosphate + Hapalindole G <=> Ambiguine A + Diphosphate
- MetaCyc RXN-19276: prenyl diphosphate + hapalindole G => ambiguine A + diphosphate
- Rhea 79227: hapalindole G + dimethylallyl diphosphate = ambiguine A + diphosphate
